MCPH1-Condensin II complex
Homo sapiens, CORUM

Functions: recombinational repair; nucleus; chromosome condensation; regulation of mitotic cell cycle phase transition
Cell line: HEK293T cells
Purification: tandem affinity purification
Reference: PMID 18718915

Subunits (8):
- NCAPG2 (non-SMC condensin II complex subunit G2): Condensin-2 complex subunit G2
- NCAPH2 (non-SMC condensin II complex subunit H2): Condensin-2 complex subunit H2
- SMC2 (structural maintenance of chromosomes 2): Structural maintenance of chromosomes protein 2
- SMC4 (structural maintenance of chromosomes 4): Structural maintenance of chromosomes protein 4
- MCPH1 (microcephalin 1): Microcephalin
- TERF2 (telomeric repeat binding factor 2): Telomeric repeat-binding factor 2
- TERF2IP (TERF2 interacting protein): Telomeric repeat-binding factor 2-interacting protein 1
- NCAPD3 (non-SMC condensin II complex subunit D3): Condensin-2 complex subunit D3
